MNXR148682: alkylglycerophosphoethanolamine phosphodiesterase

Reaction: ethanolamine (MNXM218) + a 1-alkyl-sn-glycerol 3-phosphate (MNXM730105) = a 1-alkyl-2-lyso-sn-glycero-3-phosphoethanolamine (MNXM734124) + H2O (WATER)
Not balanced or not checked.
Compounds:
- ethanolamine (MNXM218; chebi:57603), C2H8NO, charge 1, SMILES [NH3+]CCO
- a 1-alkyl-sn-glycerol 3-phosphate (MNXM730105; metacycM:1-Alkyl-sn-glycerol-3-phosphates), C4H8O6P*, charge -2, SMILES [*]COC[C@@H](O)COP(=O)([O-])[O-]
- a 1-alkyl-2-lyso-sn-glycero-3-phosphoethanolamine (MNXM734124; metacycM:ALKYL-SN-GLYCERO-PHOSPHOETHANOLAMINE), C6H15NO6P*, charge 0, SMILES [*]COC[C@@H](O)COP(=O)([O-])OCC[NH3+]
- H2O (WATER; mnx:WATER), H2O, charge 0, SMILES [H]O[H]
EC numbers: 3.1.4.39 (alkylglycerophosphoethanolamine phosphodiesterase)

The same reaction in each source database:
- MetaCyc 3.1.4.39-RXN: a 1-alkyl-2-lyso-sn-glycero-3-phosphoethanolamine + H2O => ethanolamine + a 1-alkyl-sn-glycerol 3-phosphate + H+
